MNXR156325: Exchange reaction for 2-hydroxy-atorvastatin-acyl-glucuronide in bile

Reaction: 2-hydroxy-atorvastatin-acyl-glucuronide (MNXM744412) [side 1] = 2-hydroxy-atorvastatin-acyl-glucuronide (MNXM744412) [side 2]
Mass and charge balanced. Transport between compartments.

The same reaction in each source database:
- BiGG 2HATVACIDGLUCitr: 2-hydroxy-atorvastatin-acyl-glucuronide [cytosol] = 2-hydroxy-atorvastatin-acyl-glucuronide [endoplasmic reticulum]
- BiGG EX_2hatvacidgluc_e (Exchange reaction for 2-hydroxy-atorvastatin-acyl-glucuronide in bile): 2-hydroxy-atorvastatin-acyl-glucuronide [model boundary] = 2-hydroxy-atorvastatin-acyl-glucuronide [extracellular]
- VMH 2HATVACIDGLUCitr: 2-hydroxy-atorvastatin-acyl-glucuronide [endoplasmic reticulum] => 2-hydroxy-atorvastatin-acyl-glucuronide [cytosol]
- VMH 2HATVACIDGLUCt: 2-hydroxy-atorvastatin-acyl-glucuronide [extracellular] => 2-hydroxy-atorvastatin-acyl-glucuronide [cytosol]
- VMH 2HATVACIDGLUCtex: 2-hydroxy-atorvastatin-acyl-glucuronide [extracellular] => 2-hydroxy-atorvastatin-acyl-glucuronide [periplasm]
